Type: protein
Organism: Homo sapiens

Curated causal relations that act on it:
1. SP1 (Transcription factor Sp1) increases the expression of [this protein] by transcriptional regulation (indirect).
  Evidence (PMID 15380450; Homo sapiens, Hep-G2 cell): These data suggest that Sp1 acts as a positive regulator of [this protein] transcription, and that an interaction between Sp1 and PKC is a key mechanism for the effect of Sp1 on [this protein] transcription.
2. SREBF2 (Sterol regulatory element-binding protein 2) increases the expression of [this protein] by transcriptional regulation.
  Evidence (PMID 20728021; Homo sapiens): we conclude that quercetin exhibits its antiatherogenic property by eliciting the translocation of the mature SREBP2 from endoplasmic reticulum to the nucleus, where it binds to SRE-like sequence in the [this protein] promoter and up-regulates [this protein] gene transcription and [this protein] activity.

Regulated entity: PON1
Identifier: P27169
Protein name: Serum paraoxonase/arylesterase 1